Relations of Homo sapiens MIR6805 in Comparative Toxicogenomics Database, through Pathway Commons

MIR6805 is affected by sodium arsenite [PMID 34032870].